trehalose dimycolate (alpha mycolate+methoxymycolate) (cpd16041) in ModelSEED biochemistry

formula C174H336O16, charge 0, mass 2680.0

Synonyms: trehalose dimycolate (alpha mycolate + methoxymycolate); trehalose-dimycolate--alpha-mycolate--methoxymycolate-tdm4

BiGG tdm4

Formed in:
- 2 H+ + TRHL + methoxy mycolate (1 cyclopropanated ring) + mycolate (2 cyclopropanated rings) <=> 2 H2O + trehalose dimycolate (alpha mycolate+methoxymycolate) (rxn10741)
- 2 H+ + TRHL + methoxy mycolate (2 cyclopropanated rings) + mycolate (2 cyclopropanated rings) <=> H2O + trehalose dimycolate (alpha mycolate+methoxymycolate) (rxn10748)
- 2 H+ + TRHL + keto mycolate (2 cyclopropanated rings) + mycolate (2 cyclopropanated rings) <=> 2 H2O + trehalose dimycolate (alpha mycolate+methoxymycolate) (rxn10758)
- H2O + M_trehalose_mycolate___2_cyclopropanated_rings + M_trehalose_methoxy_mycolate__2_cyclopropanated_rings <=> TRHL + trehalose dimycolate (alpha mycolate+methoxymycolate) (rxn11374)
- M_trehalose_mycolate___2_cyclopropanated_rings + M_trehalose_methoxy_mycolate__1_cyclopropanated_ring <=> TRHL + trehalose dimycolate (alpha mycolate+methoxymycolate) (rxn11375)
- M_trehalose_mycolate___2_cyclopropanated_rings + M_trehalose_keto_mycolate__2_cyclopropanated_rings <=> TRHL + trehalose dimycolate (alpha mycolate+methoxymycolate) (rxn11377)
Consumed in:
- TRHL + trehalose dimycolate (alpha mycolate+methoxymycolate) + trehalose dimycolate (alpha mycolate+ketomycolate) <=> 2 H2O + tetramycolyl hexaarabinoside (tdm3+tdm4+tre) (Mtb) (rxn10673)
- TRHL + trehalose dimycolate (alpha mycolate+methoxymycolate) + trehalose dimycolate (alpha mycolate+ketomycolate) <=> 2 H2O + 2 H+ + tetramycolyl hexaarabinoside (tdm2+tdm3+tre) (Mtb) (rxn10685)
- TRHL + trehalose dimycolate (alpha mycolate+methoxymycolate) <=> 2 H2O + tetramycolyl hexaarabinoside (tdm1+tdm4+tre) (Mtb) (rxn10724)
- TRHL + trehalose dimycolate (alpha mycolate+methoxymycolate) + trehalose dimycolate (alpha mycolate+ketomycolate) <=> 2 H2O + tetramycolyl hexaarabinoside (tdm1+tdm3+tre) (Mtb) (rxn10726)
- TRHL + trehalose dimycolate (alpha mycolate+methoxymycolate) <=> 2 H2O + tetramycolyl hexaarabinoside (tdm2+tdm4+tre) (Mtb) (rxn10749)
- TRHL + trehalose dimycolate (alpha mycolate+methoxymycolate) <=> 2 H2O + tetramycolyl hexaarabinoside (tdm1+tdm2+tre) (Mtb) (rxn10765)